EC 2.1.1.43, histone-lysine N-methyltransferase (SABIO-RK enzyme)
Other names: S-adenosyl-L-methionine:histone-L-lysine N6-methyltransferase; protein methylase III; protein methylase 3; protein (lysine) methyltransferase; protein methyltransferase II; protein-lysine N-methyltransferase; histone H1-specific S-adenosylmethionine:protein-lysine N-methyltransferase; S-adenosyl-L-methionine:histone-L-lysine 6-N-methyltransferase
Class: Transferases > Transferring one-carbon groups > Methyltransferases

Reactions measured:
- S-Adenosyl-L-methionine + Protein lysine <-> S-Adenosyl-L-homocysteine + Protein N6-methyl-L-lysine
- S-Adenosyl-L-methionine + Histone-L-lysine <-> S-Adenosyl-L-homocysteine + Histone N6-methyl-L-lysine
- S-Adenosyl-L-methionine + Protein N6-methyl-L-lysine <-> S-Adenosyl-L-homocysteine + Protein N6,N6-dimethyl-L-lysine
- S-Adenosyl-L-methionine + Protein N6,N6-dimethyl-L-lysine <-> S-Adenosyl-L-homocysteine + Protein N6,N6,N6-trimethyl-L-lysine
- S-Adenosyl-L-methionine + Histone H3-K4 <-> S-Adenosyl-L-homocysteine + Histone H3-[monomethyl]K4
- S-Adenosyl-L-methionine + TAF10-K189 <-> S-Adenosyl-L-homocysteine + TAF10-[monomethyl]K189
- S-Adenosyl-L-methionine + p53-K372 <-> S-Adenosyl-L-homocysteine + p53-[monomethyl]K372